Phenytoin
Gallus gallus, Comparative Toxicogenomics Database, MeSH D010672

Phenytoin results in increased expression of mRNA:
- FOS (PMID 23458687)
